6-Pyruvoyltetrahydropterin (cpd02315) in ModelSEED biochemistry

formula C9H11N5O3, charge 0, mass 237.0; SMILES CC(=O)C(=O)[C@H]1CNc2nc(N)[nH]c(=O)c2N1; InChIKey WBJZXBUVECZHCE-SCSAIBSYSA-N

Synonyms: (6R)-6-pyruvoyl tetrahydropterin; (6R)-6-pyruvoyl-5,6,7,8-tetrahydropterin; 6-(1,2-Dioxopropyl)-5,6,7,8-tetrahydropterin; 6-(1,2-dioxopropyl)-5,6,7,8-tetrahydropterin; 6-Pyruvoyl-5,6,7,8-tetrahydropterin; 6-pyruvoyl tetrahydropterin; 6-pyruvoyl-5,6,7,8-tetrahydropterin; PPH4

KEGG C03684; MetaCyc 6-PYRUVOYL-5678-TETRAHYDROPTERIN; ChEBI 136564; BiGG 6pthp

Formed in:
- H2O + Oxidized glutathione + Pyrimidodiazepine <=> 2 GSH + 6-Pyruvoyltetrahydropterin (rxn02800, EC 1.5.4.1)
- NADP + 6-Lactoyl-5,6,7,8-tetrahydropterin <=> NADPH + H+ + 6-Pyruvoyltetrahydropterin (rxn02985, EC 1.1.1.153, 1.1.1.220)
- 7,8-Dihydroneopterin 3'-triphosphate <=> Triphosphate + 6-Pyruvoyltetrahydropterin (rxn02986, EC 4.2.3.12)
- 2 NADP + Tetrahydrobiopterin <=> 2 NADPH + 2 H+ + 6-Pyruvoyltetrahydropterin (rxn11742, EC 1.1.1.153)
- 2 NADP + L-threo-Tetrahydrobiopterin <=> 2 NADPH + 2 H+ + 6-Pyruvoyltetrahydropterin (rxn16836, EC 1.1.1.325)
- H2O + Oxidized glutathione + Pyrimidodiazepines <=> 2 GSH + 6-Pyruvoyltetrahydropterin (rxn17249, EC 1.5.4.1)
- 2 NADP + (6S)-5,6,7,8-tetrahydrobiopterin <=> 2 NADPH + 2 H+ + 6-Pyruvoyltetrahydropterin (rxn23329, EC 1.1.1.325)
- 7,8-dihydropterin => 6-Pyruvoyltetrahydropterin (rxn45027)
- NADP + 6-lactoyl-5,6,7,8-tetrahydropterin <=> NADPH + H+ + 6-Pyruvoyltetrahydropterin (rxn48709)
- 2 NADP + TETRA-H-BIOPTERIN <=> 2 NADPH + 2 H+ + 6-Pyruvoyltetrahydropterin (rxn49639)